myo-inositol degradation II (MetaCyc pathway; reactions matched in BKMS-react)

1. myo-inositol + NAD+ = 2,4,6/3,5-pentahydroxycyclohexanone + NADH + H+
   enzyme: apiose 1-reductase (EC 1.1.1.114); inositol 2-dehydrogenase (EC 1.1.1.18) [Bacillus subtilis subsp. subtilis str. 168 iolG]
   note: natural substrates
   ids: KEGG R01183; MetaCyc MYO-INOSITOL-2-DEHYDROGENASE-RXN; SABIO-RK 1420; BRENDA BR36703,BS187060
2. 2,4,6/3,5-Pentahydroxycyclohexanone + NAD+ <=> 3-Dehydro-scyllo-inosose + NADH + H+
   enzyme:  (EC 1.1.1)
   note: natural substrates
   ids: MetaCyc RXN-14358
3. 3-Dehydro-scyllo-inosose + H2O <=> 5-Dehydro-L-gluconate
   enzyme: no enzyme assigned;  (EC 3.7.1)
   note: natural substrates
   ids: MetaCyc RXN-14359
4. 5-Dehydro-L-gluconate <=> D-Tagaturonate
   enzyme:  (EC 5.1);  (EC 5.3.3)
   note: natural substrates
   ids: MetaCyc RXN-14360
5. D-tagaturonate = D-fructuronate
   enzyme: tagaturonate epimerase (EC 5.1.2.7)
   note: natural substrates
   ids: MetaCyc RXN-14362; BRENDA BR52002
Gene names in square brackets are Swiss-Prot proteins with that EC number.